MetaCyc pathway class: Protein Degradation

ModelSEED biochemistry holds 11 reactions in this class.

Broader classes: Degradation/Utilization/Assimilation

Reactions placed directly in the class:
rxn18138 | aspartic hemoglobinase II | Hemoglobins <=> Fe-protoporphyrin IX + Globin-Fragments | EC 3.4.23.39
rxn21121 | heme detoxification protein | 2 Fe-protoporphyrin IX <=> beta-hematin | EC 4.99.1.8
rxn21487 | RXN-11198.c | beta-hematin <=> Hemozoin
rxn42459 | unnamed reaction | H2O + Hemoglobins <=> Fe-protoporphyrin IX + 2 Globin-Fragments | EC 3.4.23.39
rxn21486 | falcipain | Globin-Fragments <=> Large-peptides
rxn21488 | RXN-11199.c | Large-peptides <=> Small-peptides
rxn21489 | RXN-11200.c | Small-peptides <=> DIPEPTIDES
rxn44510 | unnamed reaction | H2O + Hemoglobins <=> Fe-protoporphyrin IX + Globin-Fragments | EC 3.4.23.38
rxn41543 | falcipain | H2O + Globin-Fragments <=> 2 Large-peptides
rxn46153 | unnamed reaction | H2O + Large-peptides <=> 2 Small-peptides
rxn40599 | unnamed reaction | H2O + Small-peptides <=> 2 DIPEPTIDES | EC 3.4.11.-